The Sigma2 Receptor or TMEM97 (S2R) Family (TC 8.A.93)
======================================================

Transporter Classification Database family. Class 8: Accessory Factors Involved in Transport; subclass 8.A: Auxiliary transport proteins.

The Sigma2 Receptor or TMEM97 (S2R) Family The endoplasmic reticulum (ER) TMEM97 protein (the sigma2 or σ2 receptor) of 176 aas and 4 predicted TMSs (TC#8.A.93.1.1) has both N- and C-termini in the cytoplasm. It has an ER targetting sequence and is an ER resident protein that regulates the sterol transporter, NPC1 (TC# 2.A.6.6.1) (Maxfield et al. 2016). It is involved in diseases as diverse as cancer and neurological disorders (Alon et al. 2017). It has been associated with cholesterol homeostasis and has been implicated in Niemann–Pick disease (Kim and Pasternak 2017).

TMEM97 possesses the full suite of molecular properties that define the sigma2 receptor, and Asp29 and Asp56 are essential for ligand recognition (Alon et al. 2017). These two aspartate residues are predicted to reside near the ER luminal surface. There is a link between TMEM97 and chronic inflammation in obesity in adipose tissue and skeletal muscle (Tenta et al. 2022).

A human homologue, Tm6sf1, is present in lysosomal membranes. Fusion of Tm6sf1 vesicles with lysosomes and the integration of Tm6sf1 into the lysosomal membrane has been demonstrated (Tam et al. 2015). The protein is expressed in mouse tissues in major organs such as the cerebellum, kidney and intestine. The sigma2R/TMEM97 small molecule modulator, JVW-1034, reduces heavy alcohol drinking and associated pain states in male mice (Quadir et al. 2020). TMEM97 is transcriptionally activated by YY1 and promotes colorectal cancer progression via the GSK-3beta/beta-catenin signaling pathway (Mao et al. 2022).

There are two known subtypes of the so-called sigma receptors, Sigma1 and Sigma2. Sigma1 (encoded by the SIGMAR1 gene and also known as Sigma-1 receptor, S1R) is a unique pharmacologically regulated integral membrane chaperone or scaffolding protein that allosterically modulates the activity of its associated proteins. Sigma2, transmembrane protein 97 (TMEM97), is an integral membrane protein implicated in cellular cholesterol homeostasis, playing a role for both sigma proteins in tumor biology. A growing body of evidence supports the potential of small-molecule compounds with affinity for these proteins, putative sigma ligands, as therapeutic agents to treat cancer. These compounds inhibit cancer cell proliferation, survival, adhesion, and migration, and they suppress tumor growth, to alleviate cancer-associated pain, and to exert immunomodulatory properties (Oyer et al. 2019).